# ATP-dependent RNA helicase DDX23/PRP28
KEGG ortholog K12858
Symbol: DDX23, PRP28
EC: 5.6.2.7

## Pathways
- Spliceosome (map03040)

## Functional classification
- KEGG Orthology (KO) > Brite Hierarchies > Protein families: genetic information processing > Spliceosome
- Enzymes > 5. Isomerases > 5.6  Isomerases altering macromolecular conformation > 5.6.2  Enzymes altering nucleic acid conformation > 5.6.2.7  DEAD-box RNA helicase
- Spliceosome > Complex B > U4/U6.U5 tri-snRNP components > U5 snRNP specific factors
- Spliceosome > Complex C > U4/U6.U5 tri-snRNP components > U5 SnRNP specific factors

## Genes in model organisms
- Homo sapiens (human): DDX23
- Mus musculus (house mouse): Ddx23
- Drosophila melanogaster (fruit fly): CG10333
- Caenorhabditis elegans (nematode): ddx-23
- Saccharomyces cerevisiae (budding yeast): PRP28
- Arabidopsis thaliana (thale cress): AT1G28180, AT2G33730
- Rattus norvegicus (rat): Ddx23
- Danio rerio (zebrafish): ddx23
- Schizosaccharomyces pombe (fission yeast): prp28
- Oryza sativa japonica (Japanese rice): OsJ_12293

## Cross-references
- COG: COG0513
- GO: 0003724

## References
- Mathew R et al. Phosphorylation of human PRP28 by SRPK2 is required for integration of the U4/U6-U5 tri-snRNP into the spliceosome. Nat Struct Mol Biol 15:435-43 (2008) doi:10.1038/nsmb.1415
